Pathway figure: The hypoxia inducible factor (HIF) pathway
Paper: Hypoxia Pathway Proteins As Central Mediators of Metabolism in the Tumor Cells and Their Microenvironment. Sundary Sormendi, et al. Front Immunol. 2018;9:40. PMC5796897, F1

Caption: The hypoxia inducible factor (HIF) pathway. Under adequate oxygen pressure, prolyl-hydroxylase domain enzymes (PHDs) hydroxylate two prolyl residues on the α-subunit of the hypoxia-inducible transcription factors (HIF-α). The hydroxylated residues are recognized by the ubiquitin ligase Von Hippel–Lindau, leading to subsequent degradation of HIF-α via the proteasome (upper part of the figure). However, during hypoxia (deprived oxygen pressure), PHDs are inactive and HIF-α is able to translocate into the nucleus, interacts with the HIF-β subunit and P300/CBP enabling binding to hypoxia-responsive elements (HRE) in the promotor region of genes implicated in the hypoxia response (lower part of the figure).
